PCNT
Organism: Homo sapiens
Identifier: O95613
Protein name: Pericentrin

Regulation collected from pathway and interaction resources:
- PCM1 (Pericentriolar material 1 protein) activates PCNT [HINT, HPRD, IntAct, SIGNOR, Wang; PMID 24816561, 26496610, 26638075, 11171385, 12403812]
- PLK1 (Serine/threonine-protein kinase PLK1) acts on PCNT [PhosphoSite, REACH, RLIMS-P, Sparser, Wang, iPTMnet; PMID 22184200, 24466316, 26647647]
- CEP68 (Centrosomal protein of 68 kDa) activates PCNT [SIGNOR; PMID 25503564]
- Signalling regulators without a cited paper, each activates PCNT: MMP14 [Wang]
- AR (Androgen receptor) regulates transcription of PCNT [HTRIdb; PMID 20610535]
- E2F4 (Transcription factor E2F4) induces transcription of PCNT [DoRothEA-A, ENCODE-proximal, HTRIdb, PAZAR, ReMap, RegNetwork, TRED, DoRothEA confidence A; PMID 17531812]
- Phosphorylation at Thr1209 by PLK1 [PhosphoSite]
- Phosphorylation at Thr1221 by PLK1 [PhosphoSite]
- Phosphorylation at Ser1235 by PLK1 [PhosphoSite, REACH, RLIMS-P, Sparser; PMID 22184200, 26647647]
- Phosphorylation at Ser1241 by PLK1 [PhosphoSite, REACH, RLIMS-P, Sparser; PMID 22184200, 26647647]
- Binding partners, no direction known: AKAP9 [HPRD, Wang; PMID 12221128]; CEP290 [HINT, Wang; PMID 18694559, 26638075]; CEP55 [BioGRID, HPRD; PMID 16198290]; DISC1 [HINT, HPRD, IntAct, Lit-BM-17, SPIKE; PMID 12812986, 15094396, 17145710]; MAPRE1 [HINT, Wang; PMID 26496610, 35271311]; TUBG1 [HPRD, Wang; PMID 12221128]

Intercellular roles and location: intracellular